MNXR161420: Phospholipid: diacylglycerol acyltransferase (16:1(9Z)/14:0/16:1(9Z))

Reaction: 1,2-Diacyl-sn-glycerol(16:1(9Z)/14:0) (MNXM1091519) + Phosphatidylcholine(14:0/16:1(9Z)) (MNXM1093704) = 1-14:0-2-lysophosphatidylcholine (MNXM1091648) + Triacylglycerol (16:1(9Z)/14:0/16:1(9Z)) (MNXM1094187)
Not balanced or not checked.

The same reaction in each source database:
- BiGG PLDAGAT_HDE_MYRS_HDE_PC_1_c (Phospholipid: diacylglycerol acyltransferase (16:1(9Z)/14:0/16:1(9Z))): 1-14:0-2-lysophosphatidylcholine + Triacylglycerol (16:1(9Z)/14:0/16:1(9Z)) = 1,2-Diacyl-sn-glycerol(16:1(9Z)/14:0) + Phosphatidylcholine(14:0/16:1(9Z))
